MNXR111049: cephalosporin C:oxygen oxidoreductase (deaminating)

Reaction: cephalosporin C + O2 + H2O = (7R)-7-(5-carboxy-5-oxopentanamido)deacetylcephalosporanate + NH4(+) + H2O2
Mass and charge balanced.
EC numbers: 1.4.3.3 (D-amino-acid oxidase)

The same reaction in each source database:
- KEGG R07400 (cephalosporin C:oxygen oxidoreductase (deaminating)): Cephalosporin C + H2O + Oxygen <=> (7R)-7-(5-Carboxy-5-oxopentanoyl)aminocephalosporinate + Ammonia + Hydrogen peroxide
- SABIO-RK 9046: H2O + O2 + Cephalosporin C = NH3 + H2O2 + 7-(5-Carboxyl-5-oxopentanyl)-aminocephalosporinate
- ModelSEED rxn05110 (cephalosporin C:oxygen oxidoreductase (deaminating); R07400): H2O + O2 + Cephalosporin C = NH3 + H2O2 + 7-(5-Carboxyl-5-oxopentanyl)aminocephalosporinate
